Category: il17
Organism: Homo sapiens
Source: Surfaceome, functional category of intercellular communication
Parent category: receptor

Members (5):
- IL17RA, IL17RB, IL17RC, IL17RD, IL17RE